Eicosapentaenoic Acid (part 1 of 2)
Homo sapiens, Comparative Toxicogenomics Database, MeSH D015118

Eicosapentaenoic Acid results in increased expression of mRNA:
- PPARA, PPARD, PPARG, SOD1 (PMID 11172467)
- GCLC, HMOX1, PTGS2 (PMID 17092368)
- GSTM2, NFE2L2, NQO1 (PMID 24157545)
- PPARGC1A (PMID 23056435)

Eicosapentaenoic Acid results in decreased expression of mRNA:
- LEP, PPARA, RETN, SREBF1 (PMID 15949695)
- ABCA1, ABCG1 (PMID 16730733)
- CYBA (PMID 11172467)
- MMP10 (PMID 22285823)

Eicosapentaenoic Acid results in decreased expression of protein:
- IL1B, IL2, TNF (PMID 9415022)
- ABCG1 (PMID 16730733)
- GSTP1 (PMID 22830632)

Eicosapentaenoic Acid results in decreased activity of protein:
- CYP1A2, CYP2C19, CYP2C9, CYP2E1, CYP3A4 (PMID 16978661)

Eicosapentaenoic Acid results in increased expression of protein:
- PPARA, PPARG, SOD1 (PMID 11172467)

Eicosapentaenoic Acid results in increased activity of protein:
- GCLC (PMID 17092368)
- PPARG (PMID 15698426)

Eicosapentaenoic Acid results in increased secretion of protein:
- ADIPOQ (PMID 20814411)

Eicosapentaenoic Acid results in decreased expression of protein modified form:
- STAT3 (PMID 22285823)

Interactions in context:
- Eicosapentaenoic Acid results in increased expression of and results in increased secretion of ADIPOQ protein (PMID 20814411)
- ALB protein binds to Eicosapentaenoic Acid (PMID 25451573)
- [ALB protein binds to Eicosapentaenoic Acid] inhibits the reaction [ALB protein results in increased reduction of Dithionitrobenzoic Acid] (PMID 25451573)
- [Eicosapentaenoic Acid co-treated with Docosahexaenoic Acids co-treated with Oleic Acid co-treated with Folic Acid co-treated with Vitamin B 6 co-treated with Vitamin E] results in decreased expression of APOB protein (PMID 17237316)
- [Cytarabine co-treated with [Fatty Acids, Omega-3 results in increased abundance of [Eicosapentaenoic Acid co-treated with Docosahexaenoic Acids]]] results in decreased expression of BCL2 mRNA (PMID 39613235)
- [Cytarabine co-treated with [[ferric ammonium citrate results in increased abundance of Iron] co-treated with [Fatty Acids, Omega-3 results in increased abundance of [Eicosapentaenoic Acid co-treated with Docosahexaenoic Acids]]]] results in decreased expression of BCL2 mRNA (PMID 39613235)
- [Fatty Acids, Omega-3 results in increased abundance of [Eicosapentaenoic Acid co-treated with Docosahexaenoic Acids]] which results in decreased expression of BCL2 mRNA (PMID 39613235)
- [[ferric ammonium citrate results in increased abundance of Iron] co-treated with [Fatty Acids, Omega-3 results in increased abundance of [Eicosapentaenoic Acid co-treated with Docosahexaenoic Acids]]] results in decreased expression of BCL2 mRNA (PMID 39613235)
- [Fish Oils results in increased abundance of Eicosapentaenoic Acid] which results in decreased expression of BIRC5 mRNA (PMID 28920465)
- [Fish Oils results in increased abundance of Eicosapentaenoic Acid] which results in decreased expression of BIRC5 protein (PMID 28920465)
- 4-amylcinnamoylanthranilic acid inhibits the reaction [Eicosapentaenoic Acid promotes the reaction [Cisplatin results in increased activity of CASP3 protein]] (PMID 35395232)
- [Eicosapentaenoic Acid co-treated with Butyrates] results in increased activity of CASP3 protein (PMID 19116882)
- Eicosapentaenoic Acid promotes the reaction [Cisplatin results in increased activity of CASP3 protein] (PMID 35395232)
- [Fish Oils results in increased abundance of Eicosapentaenoic Acid] which results in increased activity of CASP3 protein (PMID 28920465)
- 4-amylcinnamoylanthranilic acid inhibits the reaction [Eicosapentaenoic Acid promotes the reaction [Cisplatin results in increased activity of CASP8 protein]] (PMID 35395232)
- Eicosapentaenoic Acid promotes the reaction [Cisplatin results in increased activity of CASP8 protein] (PMID 35395232)
- 4-amylcinnamoylanthranilic acid inhibits the reaction [Eicosapentaenoic Acid promotes the reaction [Cisplatin results in increased activity of CASP9 protein]] (PMID 35395232)
- Eicosapentaenoic Acid promotes the reaction [Cisplatin results in increased activity of CASP9 protein] (PMID 35395232)
- bisphenol A diglycidyl ether inhibits the reaction [Eicosapentaenoic Acid inhibits the reaction [Lipopolysaccharides results in increased expression of CCL2 mRNA]] (PMID 15698426)
- Eicosapentaenoic Acid inhibits the reaction [Lipopolysaccharides results in increased expression of CCL2 mRNA] (PMID 15698426)
- Eicosapentaenoic Acid inhibits the reaction [Lipopolysaccharides results in increased expression of CCL2 protein] (PMID 15698426)
- Eicosapentaenoic Acid inhibits the reaction [Lipopolysaccharides results in increased expression of CD40 mRNA] (PMID 15684433)
- [Eicosapentaenoic Acid co-treated with Docosahexaenoic Acids co-treated with Oleic Acid co-treated with Folic Acid co-treated with Vitamin B 6 co-treated with Vitamin E] results in decreased expression of CRP protein (PMID 17237316)
- [Cytarabine co-treated with [Fatty Acids, Omega-3 results in increased abundance of [Eicosapentaenoic Acid co-treated with Docosahexaenoic Acids]]] results in increased expression of CXCL8 mRNA (PMID 39613235)
- [Cytarabine co-treated with [[ferric ammonium citrate results in increased abundance of Iron] co-treated with [Fatty Acids, Omega-3 results in increased abundance of [Eicosapentaenoic Acid co-treated with Docosahexaenoic Acids]]]] results in increased expression of CXCL8 mRNA (PMID 39613235)
- [Fatty Acids, Omega-3 results in increased abundance of [Eicosapentaenoic Acid co-treated with Docosahexaenoic Acids]] which results in increased expression of CXCL8 mRNA (PMID 39613235)
- [[ferric ammonium citrate results in increased abundance of Iron] co-treated with [Fatty Acids, Omega-3 results in increased abundance of [Eicosapentaenoic Acid co-treated with Docosahexaenoic Acids]]] results in increased expression of CXCL8 mRNA (PMID 39613235)
- CYP2C19 protein results in increased metabolism of [Eicosapentaenoic Acid co-treated with NADP] (PMID 16978661)
- CYP2C9 protein results in increased metabolism of [Eicosapentaenoic Acid co-treated with NADP] (PMID 16978661)
- Eicosapentaenoic Acid inhibits the reaction [DCD protein results in increased expression of PSMA2 mRNA] (PMID 15451026)
- Eicosapentaenoic Acid inhibits the reaction [DCD protein results in increased expression of PSMB5 mRNA] (PMID 15451026)
- [Eicosapentaenoic Acid analog co-treated with Docosahexaenoic Acids analog] promotes the reaction [2,2',4,4'-tetrabromodiphenyl ether results in increased expression of GCLC mRNA] (PMID 25659769)
- [astaxanthine co-treated with Eicosapentaenoic Acid] results in increased expression of GSTM2 mRNA (PMID 24157545)
- [astaxanthine co-treated with Eicosapentaenoic Acid] results in increased expression of HMOX1 mRNA (PMID 24157545)
- Eicosapentaenoic Acid inhibits the reaction [Lipopolysaccharides results in increased expression of IL12B mRNA] (PMID 15684433)
- alpha-pentyl-3-(2-quinolinylmethoxy)benzenemethanol inhibits the reaction [Eicosapentaenoic Acid inhibits the reaction [IL1B protein results in increased expression of PTGS2 protein]] (PMID 12573452)
- [Eicosapentaenoic Acid co-treated with Docosahexaenoic Acids co-treated with alpha-Linolenic Acid] results in increased expression of IL1B protein (PMID 16305726)
- Eicosapentaenoic Acid inhibits the reaction [IL1B protein results in increased expression of PTGS2 protein] (PMID 12573452)
- Masoprocol inhibits the reaction [Eicosapentaenoic Acid inhibits the reaction [IL1B protein results in increased expression of PTGS2 protein]] (PMID 12573452)
- [Eicosapentaenoic Acid co-treated with Docosahexaenoic Acids co-treated with alpha-Linolenic Acid] results in decreased expression of IL4 protein (PMID 16305726)
- [Polyphenols co-treated with Antioxidants co-treated with Eicosapentaenoic Acid co-treated with Docosahexaenoic Acids co-treated with Medroxyprogesterone Acetate co-treated with Celecoxib] results in decreased expression of IL6 (PMID 16702388)
- Eicosapentaenoic Acid results in decreased expression of and results in decreased secretion of and results in decreased activity of MMP10 protein (PMID 22285823)
- [astaxanthine co-treated with Eicosapentaenoic Acid] results in increased expression of NFE2L2 mRNA (PMID 24157545)
- [astaxanthine co-treated with Eicosapentaenoic Acid] results in increased expression of NQO1 mRNA (PMID 24157545)
- [Eicosapentaenoic Acid analog co-treated with Docosahexaenoic Acids analog] inhibits the reaction [2,2',4,4'-tetrabromodiphenyl ether results in decreased expression of NQO1 mRNA] (PMID 25659769)
- Eicosapentaenoic Acid binds to and results in increased activity of PPARA protein (PMID 10403814)
- bisphenol A diglycidyl ether inhibits the reaction [Eicosapentaenoic Acid results in increased activity of PPARG protein] (PMID 15698426)
- Eicosapentaenoic Acid inhibits the reaction [Lipopolysaccharides results in increased expression of PTGS2 mRNA] (PMID 15684433)
- bisphenol A diglycidyl ether inhibits the reaction [Eicosapentaenoic Acid inhibits the reaction [Lipopolysaccharides results in increased activity of RELA protein]] (PMID 15698426)
- Eicosapentaenoic Acid inhibits the reaction [Lipopolysaccharides results in increased activity of RELA protein] (PMID 15698426)
- Eicosapentaenoic Acid inhibits the reaction [Palmitic Acid results in decreased expression of SORT1 protein] (PMID 24986865)
- Eicosapentaenoic Acid inhibits the reaction [Lipopolysaccharides results in increased expression of TNF mRNA] (PMID 15684433)
- [Polyphenols co-treated with Antioxidants co-treated with Eicosapentaenoic Acid co-treated with Docosahexaenoic Acids co-treated with Medroxyprogesterone Acetate co-treated with Celecoxib] results in decreased expression of TNF (PMID 16702388)
- [Cytarabine co-treated with [Fatty Acids, Omega-3 results in increased abundance of [Eicosapentaenoic Acid co-treated with Docosahexaenoic Acids]]] results in increased expression of TP53 mRNA (PMID 39613235)
- [Cytarabine co-treated with [[ferric ammonium citrate results in increased abundance of Iron] co-treated with [Fatty Acids, Omega-3 results in increased abundance of [Eicosapentaenoic Acid co-treated with Docosahexaenoic Acids]]]] results in increased expression of TP53 mRNA (PMID 39613235)
- [Fatty Acids, Omega-3 results in increased abundance of [Eicosapentaenoic Acid co-treated with Docosahexaenoic Acids]] which results in increased expression of TP53 mRNA (PMID 39613235)
- [[ferric ammonium citrate results in increased abundance of Iron] co-treated with [Fatty Acids, Omega-3 results in increased abundance of [Eicosapentaenoic Acid co-treated with Docosahexaenoic Acids]]] results in increased expression of TP53 mRNA (PMID 39613235)
- [Fish Oils results in increased abundance of Eicosapentaenoic Acid] which results in increased expression of TP53 protein (PMID 28920465)
- 4-amylcinnamoylanthranilic acid inhibits the reaction [Eicosapentaenoic Acid promotes the reaction [Adenosine Diphosphate Ribose results in increased activity of TRPM2 protein]] (PMID 35395232)
- 4-amylcinnamoylanthranilic acid inhibits the reaction [Eicosapentaenoic Acid promotes the reaction [Cisplatin promotes the reaction [Adenosine Diphosphate Ribose results in increased activity of TRPM2 protein]]] (PMID 35395232)
- Eicosapentaenoic Acid promotes the reaction [Adenosine Diphosphate Ribose results in increased activity of TRPM2 protein] (PMID 35395232)
- Eicosapentaenoic Acid promotes the reaction [Cisplatin promotes the reaction [Adenosine Diphosphate Ribose results in increased activity of TRPM2 protein]] (PMID 35395232)

Effects on cell and tissue processes:
- [Eicosapentaenoic Acid analog co-treated with Docosahexaenoic Acids analog] inhibits the reaction [2,2',4,4'-tetrabromodiphenyl ether results in decreased aerobic electron transport chain], in Hep G2 Cells (PMID 25659769)
- 4-amylcinnamoylanthranilic acid inhibits the reaction [Eicosapentaenoic Acid promotes the reaction [Cisplatin results in increased apoptotic process]], in Brain, Cell Line, Tumor (PMID 35395232)
- Eicosapentaenoic Acid inhibits the reaction [TNF results in increased apoptotic process], in Monocytes, U937 Cells (PMID 10801904)
- Eicosapentaenoic Acid promotes the reaction [Cisplatin results in increased apoptotic process], in Brain, Cell Line, Tumor (PMID 35395232)
- [[[Fatty Acids, Omega-3 results in increased abundance of [Eicosapentaenoic Acid co-treated with Docosahexaenoic Acids]] co-treated with [ferric ammonium citrate results in increased abundance of Iron]] co-treated with Cytarabine] results in increased apoptotic process, in B-Lymphocytes, Cell Line, Tumor (PMID 39613235)
- [[Fatty Acids, Omega-3 results in increased abundance of [Eicosapentaenoic Acid co-treated with Docosahexaenoic Acids]] co-treated with [ferric ammonium citrate results in increased abundance of Iron]] results in increased apoptotic process, in B-Lymphocytes, Cell Line, Tumor (PMID 39613235)
- [[Fatty Acids, Omega-3 results in increased abundance of [Eicosapentaenoic Acid co-treated with Docosahexaenoic Acids]] which co-treated with Cytarabine] results in increased apoptotic process, in B-Lymphocytes, Cell Line, Tumor (PMID 39613235)
- [Fatty Acids, Omega-3 results in increased abundance of [Eicosapentaenoic Acid co-treated with Docosahexaenoic Acids]] which results in increased apoptotic process, in B-Lymphocytes, Cell Line, Tumor (PMID 39613235)
- [Fish Oils results in increased abundance of Eicosapentaenoic Acid] which results in increased apoptotic process, in Lymphocytes, Cell Line, Tumor (PMID 28920465)
- 2-aminoethyl diphenylborinate inhibits the reaction [Eicosapentaenoic Acid promotes the reaction [Cisplatin results in increased cell death]], in Brain, Cell Line, Tumor (PMID 35395232)
- Eicosapentaenoic Acid promotes the reaction [Cisplatin results in increased cell death], in Brain, Cell Line, Tumor (PMID 35395232)
- [Fish Oils results in increased abundance of Eicosapentaenoic Acid] which results in decreased cell population proliferation, in Lymphocytes, Cell Line, Tumor (PMID 28920465)
- 2-aminoethyl diphenylborinate inhibits the reaction [Hydrogen Peroxide promotes the reaction [[Eicosapentaenoic Acid affects cellular calcium ion homeostasis] which results in increased abundance of Calcium]], in Brain, Cell Line, Tumor (PMID 35395232)
- 2-aminoethyl diphenylborinate inhibits the reaction [Hydrogen Peroxide promotes the reaction [Eicosapentaenoic Acid promotes the reaction [[Cisplatin affects cellular calcium ion homeostasis] which results in increased abundance of Calcium]]], in Brain, Cell Line, Tumor (PMID 35395232)
- Eicosapentaenoic Acid affects cellular calcium ion homeostasis, in Brain, Cell Line, Tumor (PMID 35395232)
- [Eicosapentaenoic Acid affects cellular calcium ion homeostasis] which results in increased abundance of Calcium, in Brain, Cell Line, Tumor (PMID 35395232)
- Eicosapentaenoic Acid promotes the reaction [[Cisplatin affects cellular calcium ion homeostasis] which results in increased abundance of Calcium], in Brain, Cell Line, Tumor (PMID 35395232)
- Hydrogen Peroxide promotes the reaction [[Eicosapentaenoic Acid affects cellular calcium ion homeostasis] which results in increased abundance of Calcium], in Brain, Cell Line, Tumor (PMID 35395232)
- Hydrogen Peroxide promotes the reaction [Eicosapentaenoic Acid promotes the reaction [[Cisplatin affects cellular calcium ion homeostasis] which results in increased abundance of Calcium]], in Brain, Cell Line, Tumor (PMID 35395232)
